Automatic matches of the figure's words to Homo sapiens gene names (unchecked): DROSHA, DGCR8, RAN

Caption: The biogenesis and functional pathway of microRNAs. The process is categorized into three distinct, sequentially linked stages. (A) In the nucleus, RNA polymerase II transcribes pri-miRNA, which is processed by the drosha-DGCR8 complex into precursor miRNA (pre-miRNA). (B) The pre-miRNA is exported to the cytoplasm via the RanGTP-exportin-5 complex, where it is enzymatically cleaved by dicer to yield a mature miRNA duplex. (C) A mature guide strand is incorporated into the RNA-induced silencing complex (RISC), which binds to target mRNA sequences to mediate post-transcriptional gene silencing
Paper: Exercise-induced muscle exosomes: microRNA cargo as regulators of cardiovascular remodeling and disease progression. Peng Yu, et al. J Transl Med. 2026;24(NA). PMC13169915, F1
Pathway figure: Biogenesis and functional pathway of microRNAs
